Hyaluronic acid
Organism: Homo sapiens
Source: UniProt keyword, keyword

Members (11):
BCAN, CEMIP, HAPLN1, HAPLN2, HAPLN3, HAPLN4, HMMR, IMPG1, NCAN, STAB2, VCAN